Curated chemical-gene interactions, Comparative Toxicogenomics Database
Organism: Mus musculus

Interactions in context:
- [Arsenites results in increased expression of and results in increased activity of EPHX2 protein] which results in increased abundance of the compound analog (PMID 22680237)

Compound: eicosa-5,11,14-trienoic acid (MeSH C045533)
